Reaction: L-threonine + ATP + 7-Mercaptoheptanoic acid = H(+) + 7-Mercaptoheptanoylthreonine + ADP + phosphate
Mass and charge balanced.
Compounds:
- L-threonine (MNXM142; chebi:57926), C4H9NO3, charge 0, SMILES C[C@@H](O)[C@H]([NH3+])C(=O)[O-]
- ATP (MNXM3; chebi:30616), C10H12N5O13P3, charge -4, SMILES NC1=NC=NC2=C1N=CN2[C@@H]1O[C@H](COP(=O)([O-])OP(=O)([O-])OP(=O)([O-])[O-])[C@@H](O)[C@H]1O
- 7-Mercaptoheptanoic acid (MNXM5029; chebi:80591), C7H14O2S, charge 0, SMILES O=C(O)CCCCCCS
- H(+) (MNXM1; mnx:PROTON), H, charge 1, SMILES [H+]
- 7-Mercaptoheptanoylthreonine (MNXM3883; chebi:80592), C11H21NO4S, charge 0, SMILES C[C@@H](O)[C@H](NC(=O)CCCCCCS)C(=O)O
- ADP (MNXM40333; chebi:456216), C10H12N5O10P2, charge -3, SMILES NC1=NC=NC2=C1N=CN2[C@@H]1O[C@H](COP(=O)([O-])OP(=O)([O-])[O-])[C@@H](O)[C@H]1O
- phosphate (MNXM9; chebi:43474), HO4P, charge -2, SMILES [H]OP(=O)([O-])[O-]

The same reaction in each source database:
- BiGG: ADP C10H12N5O10P2 + H+ + Phosphate + 7-mercaptoheptanoylthreonine = ATP C10H12N5O13P3 + L-Threonine + 7-mercaptoheptanoic acid
- KEGG: 7-Mercaptoheptanoic acid + L-Threonine + ATP <=> 7-Mercaptoheptanoylthreonine + ADP + Orthophosphate
- MetaCyc: 7-mercaptoheptanoate + L-threonine + ATP => H+ + 7-mercaptoheptanoylthreonine + ADP + phosphate
- ModelSEED: ATP + L-Threonine + 7-mercaptoheptanoic acid = ADP + Phosphate + H+ + 7-mercaptoheptanoylthreonine

Names: R08323; 7-mercaptoheptanoylthreonine synthase

Source identifiers: BiGG 7MHTS, KEGG R08323, MetaCyc R226-RXN, ModelSEED rxn10425
MetaNetX MNXR95111
